# rhizoxin biosynthesis, polyketide synthase / nonribosomal peptide synthetase RhiA
KEGG ortholog K15674
Symbol: rhiA

Functional classification
  KEGG Orthology (KO) > Brite Hierarchies > Protein families: metabolism > Polyketide biosynthesis proteins
  Polyketide biosynthesis proteins > Polyketide synthase (PKS) > Modular type I PKS > trans-AT PKS > Rhizoxin hybrid PKS-NRPS

References
  Partida-Martinez LP and Hertweck C. A gene cluster encoding rhizoxin biosynthesis in "Burkholderia rhizoxina", the bacterial endosymbiont of the fungus Rhizopus microsporus. Chembiochem 8:41-5 (2007) doi:10.1002/cbic.200600393
  Brendel N et al. A cryptic PKS-NRPS gene locus in the plant commensal Pseudomonas fluorescens Pf-5 codes for the biosynthesis of an antimitotic rhizoxin complex. Org Biomol Chem 5:2211-3 (2007) doi:10.1039/b707762a
  Kusebauch B et al. Functionally distinct modules operate two consecutive alpha,beta-->beta,gamma double-bond shifts in the rhizoxin polyketide assembly line. Angew Chem Int Ed Engl 49:1460-4 (2010) doi:10.1002/anie.200905467
  Kusebauch B et al. Polyketide-chain branching by an enzymatic Michael addition. Angew Chem Int Ed Engl 48:5001-4 (2009) doi:10.1002/anie.200900277
